Clonal Expansion/Cell Proliferation, to form Altered Hepatic Foci (AHF)
Key event 491, AOP-Wiki

Level of organisation: Organ
Organ: liver
Component: process hepatocyte proliferation (GO:0072574), object hepatocyte (CL:0000182), action increased
Upstream events: Increased, Induced Mutations in Critical Genes; Formation, Pro-mutagenic DNA Adducts
Downstream events: Tumorigenesis, Hepatocellular carcinoma

Part of:
- AFB1: Mutagenic Mode-of-Action leading to Hepatocellular Carcinoma (HCC) (AOP 46, as key event)

How it works:
The occurrence of altered hepatic foci (AHF) as precursors to liver tumors in AFB1-treated rats has been recognized for decades. Originally, these foci were observed as histologically different from the surrounding parenchyma. [1-4] In addition, enzyme alterations were used to identify AHF foci, most notably, the occurrence of a placental form of glutathione-S-transferase (GSTP+). [5-8] The growth and occurrence of foci are expressed as the number of AHF in a volume of liver, possibly the entire liver, and the volume fraction of the liver occupied by AHF. [9] Both of these reflect focal growth because single cell foci are not detectable with the immunohistochemical staining technique. The assumption is that single transformed cells in which apoptosis is blocked by tumor-critical mutations will grow into AHF. [10] A number of agents regarded as tumor promoters appear to enhance the growth of foci, acting to further inhibit apoptosis and also creating an overall proliferative stimulus. [11,12]
AFB1 appears to be a “complete” carcinogen in that the toxin acts as an initiator through the formation of pro-mutagenic DNA adducts (the MIE) and as a promoter through increasing oxidative stress and inflammation. [13,14]

How it is measured or detected:
Quantitative stereology has been used to quantify the growth of AHF. [6,15-17] Growth of foci appears to follow the Moolgavkar-Venzon-Knudson model of initiation and promotion. [18,19] Most recently, Johnson et al. (2014) have shown that a chemoprotective agent reduces the occurrence of AHF to background levels and completely protects against tumors [20], although pro-mutagenic adducts are still present at easily quantifiable levels.

Taxonomic applicability:
The occurrence of AHF appears to be universal and has been observed in mammals, including humans, as well as in birds and in fish. [8,21,22].

References:
1. Harada T, Maronpot RR, Morris RW, Boorman GA (1990) Effects of mononuclear cell leukemia on altered hepatocellular foci in Fischer 344 rats. Vet Pathol 27: 110-116.
2. Harada T, Maronpot RR, Morris RW, Stitzel KA, Boorman GA (1989) Morphological and stereological characterization of hepatic foci of cellular alteration in control Fischer 344 rats. Toxicol Pathol 17: 579-593.
3. Gil R, Callaghan R, Boix J, Pellin A, Llombart-Bosch A (1988) Morphometric and cytophotometric nuclear analysis of altered hepatocyte foci induced by N-nitrosomorpholine (NNM) and aflatoxin B1 (AFB1) in liver of Wistar rats. Virchows Arch B Cell Pathol Incl Mol Pathol 54: 341-349.
4. Bannasch P, Benner U, Enzmann H, Hacker HJ (1985) Tigroid cell foci and neoplastic nodules in the liver of rats treated with a single dose of aflatoxin B1. Carcinogenesis 6: 1641-1648.
5. Godlewski CE, Boyd JN, Sherman WK, Anderson JL, Stoewsand GS (1985) Hepatic glutathione S-transferase activity and aflatoxin B1-induced enzyme altered foci in rats fed fractions of brussels sprouts. Cancer Lett 28: 151-157.
6. Dragan Y, Teeguarden J, Campbell H, Hsia S, Pitot H (1995) The quantitation of altered hepatic foci during multistage hepatocarcinogenesis in the rat: transforming growth factor alpha expression as a marker for the stage of progression. Cancer Lett 93: 73-83.
7. Dragan YP, Campbell HA, Baker K, Vaughan J, Mass M, Pitot HC (1994) Focal and non-focal hepatic expression of placental glutathione S-transferase in carcinogen-treated rats. Carcinogenesis 15: 2587-2591.
8. Kirby GM, Stalker M, Metcalfe C, Kocal T, Ferguson H, Hayes MA (1990) Expression of immunoreactive glutathione S-transferases in hepatic neoplasms induced by aflatoxin B1 or 1,2-dimethylbenzanthracene in rainbow trout (Oncorhynchus mykiss). Carcinogenesis 11: 2255-2257.
9. Dragan YP, Campbell HA, Xu XH, Pitot HC (1997) Quantitative stereological studies of a 'selection' protocol of hepatocarcinogenesis following initiation in neonatal male and female rats. Carcinogenesis 18: 149-158.
10. Grasl-Kraupp B, Ruttkay-Nedecky B, Müllauer L, Taper H, Huber W, et al (1997) Inherent increase of apoptosis in liver tumors: implications for carcinogenesis and tumor regression. Hepatology 25: 906-912.
11. Wyde ME, Cambre T, Lebetkin M, Eldridge SR, Walker NJ (2002) Promotion of altered hepatic foci by 2,3,7,8-tetrachlorodibenzo-p-dioxin and 17beta-estradiol in male Sprague-Dawley rats. Toxicol Sci 68: 295-303.
12. Angsubhakorn S, Pradermwong A, Phanwichien K, Nguansangiam S (2002) Promotion of aflatoxin B1-induced hepatocarcinogenesis by dichlorodiphenyl trichloroethane (DDT). Southeast Asian J Trop Med Public Health 33: 613-623.
13. Ohnishi S, Ma N, Thanan R, Pinlaor S, Hammam O, et al (2013) DNA damage in inflammation-related carcinogenesis and cancer stem cells. Oxid Med Cell Longev 2013: 387014.
14. Caballero F, Meiss R, Gimenez A, Batlle A, Vazquez E (2004) Immunohistochemical analysis of heme oxygenase-1 in preneoplastic and neoplastic lesions during chemical hepatocarcinogenesis. Int J Exp Pathol 85: 213-222.
15. Pitot HC, Dragan YP, Teeguarden J, Hsia S, Campbell H (1996) Quantitation of multistage carcinogenesis in rat liver. Toxicol Pathol 24: 119-128.
16. Xu YH, Maronpot R, Pitot HC (1990) Quantitative stereologic study of the effects of varying the time between initiation and promotion on four histochemical markers in rat liver during hepatocarcinogenesis. Carcinogenesis 11: 267-272.
17. Xu YH, Campbell HA, Sattler GL, Hendrich S, Maronpot R, et al (1990) Quantitative stereological analysis of the effects of age and sex on multistage hepatocarcinogenesis in the rat by use of four cytochemical markers. Cancer Res 50: 472-479.
18. Dewanji A, Moolgavkar SH, Luebeck EG (1991) Two-mutation model for carcinogenesis: joint analysis of premalignant and malignant lesions. Math Biosci 104: 97-109.
19. Dragan YP, Hully J, Baker K, Crow R, Mass MJ, Pitot HC (1995) Comparison of experimental and theoretical parameters of the Moolgavkar-Venzon-Knudson incidence function for the stages of initiation and promotion in rat hepatocarcinogenesis. Toxicology 102: 161-175.
20. Johnson NM, Egner PA, Baxter VK, Sporn MB, Wible RS, et al (2014) Complete protection against aflatoxin B1-induced liver cancer with triterpenoid: DNA adduct dosimetry, molecular signature and genotoxicity threshold. Cancer Prev Res (Phila) .
21. Ribback S, Calvisi DF, Cigliano A, Sailer V, Peters M, et al (2013) Molecular and metabolic changes in human liver clear cell foci resemble the alterations occurring in rat hepatocarcinogenesis. J Hepatol 58: 1147-1156.
22. Thoolen B, Ten Kate FJ, van Diest PJ, Malarkey DE, Elmore SA, Maronpot RR (2012) Comparative histomorphological review of rat and human hepatocellular proliferative lesions. J Toxicol Pathol 25: 189-199.